Calcium/calmodulin-dependent 3',5'-cyclic nucleotide phosphodiesterase 1B (gene PDE1B, UniProt Q01064, HMDBP00576, locus 12q13); also called 63 kDa Cam-PDE, Cam-PDE 1B

Organism: Homo sapiens
Type: enzyme
EC: 3.1.4.17
Location: Cytoplasm
General function: Involved in catalytic activity
Specific function: Cyclic nucleotide phosphodiesterase with a dual-specificity for the second messengers cAMP and cGMP, which are key regulators of many important physiological processes. Has a preference for cGMP as a substrate.
Domains: PDEase_I (PF00233), PDEase_I_N (PF08499)

Reactions
Nucleoside 3',5'-cyclic phosphate + Water = nucleoside 5'-phosphate (experimental data)
Cyclic AMP + Water = Adenosine monophosphate (experimental data; R00191)
Cyclic GMP + Water = Guanosine monophosphate (experimental data; R01234)

Associated metabolites
Adenosine monophosphate; Cyclic AMP; Cyclic GMP; Guanosine monophosphate; Water; Nicardipine (PMID 9231746); Felodipine (PMID 2933041, 9231746); Bepridil (PMID 2933041)

Pathways
Calcium signaling pathway (map04020); Morphine addiction (map05032); Purine metabolism (map00230)

Gene Ontology
Biological process: activation of phospholipase C activity; epidermal growth factor receptor signaling pathway; fibroblast growth factor receptor signaling pathway; nerve growth factor receptor signaling pathway; locomotory behavior; apoptotic process; cellular response to granulocyte macrophage colony-stimulating factor stimulus; serotonin metabolic process; visual learning; blood coagulation; response to amphetamine; cAMP catabolic process; cGMP catabolic process; cellular response to macrophage colony-stimulating factor stimulus; monocyte differentiation; regulation of dopamine metabolic process; regulation of neurotransmitter levels
Cellular component: cytosol; nucleus; neuronal cell body
Function: hydrolase activity, acting on ester bonds; catalytic activity; hydrolase activity; phosphoric ester hydrolase activity; phosphoric diester hydrolase activity; cyclic-nucleotide phosphodiesterase activity; 3',5'-cyclic-nucleotide phosphodiesterase activity
Molecular function: metal ion binding; calmodulin-dependent cyclic-nucleotide phosphodiesterase activity; 3',5'-cyclic-AMP phosphodiesterase activity; calcium- and calmodulin-regulated 3',5'-cyclic-GMP phosphodiesterase activity
Process: biological regulation; regulation of biological process; regulation of cellular process; signal transduction

References
PMID 14702039, PMID 15489334, PMID 11747989, PMID 8855339, PMID 9419816, PMID 1326532, PMID 15260978